# (Gal)3 (GalNAc)1 (Neu5Ac)2 (Cer)1
KEGG glycan G04626

Properties:
* Mass: 1272.1 (Cer)
* Composition: (Gal)3 (GalNAc)1 (Neu5Ac)2 (Cer)1

Cross-references:
* CCSD
* GlyTouCan: G17451LQ
* JCGGDB: JCGG-STR027148
